Protein: TMIGD2 (transmembrane and immunoglobulin domain containing 2)
Species: Homo sapiens
Database: PhosphoSitePlus regulatory sites
Protein type: Membrane protein, integral
UniProt: Q96BF3

Modified sites with a known effect (1):
- S220 phosphorylation: GKDQRGQsIYSTSFP | function: protein conformation; phosphorylation | process: autophagy, induced; cell growth, induced; cell adhesion, induced; apoptosis, inhibited; cytoskeletal reorganization | note: determines the sensitivity of tumor cells to the killing effects of doxorubicin; Blocking the trans-homophilic dimerization of IGPR-1 inhibits IGPR-1 S220  phosphorylation.; inhibition of shear stress?induced actin fiber assembly and endothelial cell remodeling; phosphorylation/activation of AMPK, BECN1 and ULK1 | PMID 27838321; 28920928; 31341021; 32978258
